Organism: Homo sapiens
Source: PhosphoSitePlus regulatory sites

Modified sites with a known effect (3):
- Y163 phosphorylation: HIFFRDRyGTKQREL | domain RabGAP-TBC | function: molecular association, regulation | protein binding: Calmodulin (effect not reported) | PMID 28422741
- T165 phosphorylation: FFRDRYGtKQRELLH | domain RabGAP-TBC | function: molecular association, regulation | protein binding: Calmodulin (effect not reported) | PMID 28422741
- K166 ubiquitylation: FRDRYGTkQRELLHI | domain RabGAP-TBC | function: protein degradation; ubiquitination | PMID 28422741

Protein: TBC1D3 (TBC1 domain family member 3)
Protein type: GAP; GAP, Rab; Oncoprotein
UniProt: Q8IZP1
